phenolic phthiocerol precursor (cpd16028) in ModelSEED biochemistry

formula C35H59O6, charge -1, mass 575.0

BiGG prepphth

Formed in:
- H2O + phenolic phthiocerol precursor bound ACP <=> ACP + phenolic phthiocerol precursor (rxn10692)
Consumed in:
- H+ + phenolic phthiocerol precursor <=> CO2 + phenolic phthiodiolone (rxn10744)